2-oxo-3-sulfanylpropanoate + L-kynurenine = kynurenate + L-cysteine + H2O
Rhea reaction RHEA:69104

Left side:
- 2-oxo-3-sulfanylpropanoate [3-mercaptopyruvate]: CHEBI:57678; formula C3H3O3S, charge -1; SMILES O=C([O-])C(=O)CS
- L-kynurenine [L-kynurenine zwitterion]: CHEBI:57959; formula C10H12N2O3, charge 0; SMILES Nc1ccccc1C(=O)C[C@H]([NH3+])C(=O)[O-]
Right side:
- kynurenate: CHEBI:58454; formula C10H6NO3, charge -1; SMILES O=C([O-])c1cc(O)c2ccccc2n1
- L-cysteine [L-cysteine zwitterion]: CHEBI:35235; formula C3H7NO2S, charge 0; SMILES [NH3+][C@@H](CS)C(=O)[O-]
- H2O [water]: CHEBI:15377; formula H2O, charge 0; SMILES O
Reaction SMILES (left to right): O=C([O-])C(=O)CS.NC1=CC=CC=C1C(=O)C[C@H]([NH3+])C(=O)[O-]>>O=C([O-])C1=NC2=C(C=CC=C2)C(O)=C1.[NH3+][C@@H](CS)C(=O)[O-].[H]O[H]
Status: approved, chemically balanced.
Comment: Mutli-step reaction: RHEA:69108 + RHEA:42452

Enzymes curated in Swiss-Prot (4 proteins, 4 organisms):
- Homo sapiens (Human): AADAT, Kynurenine/alpha-aminoadipate aminotransferase, mitochondrial (Q8N5Z0; physiological direction left-to-right; experimental; PMID:18620547)
- Bos taurus (Bovine): AADAT, Kynurenine/alpha-aminoadipate aminotransferase, mitochondrial (Q5E9N4; physiological direction left-to-right; by similarity)
- Mus musculus (Mouse): Aadat, Kynurenine/alpha-aminoadipate aminotransferase, mitochondrial (Q9WVM8; physiological direction left-to-right; by similarity)
- Rattus norvegicus (Rat): Aadat, Kynurenine/alpha-aminoadipate aminotransferase, mitochondrial (Q64602; physiological direction left-to-right; by similarity)

Literature: PMID:18620547
